GlpP regulon
Bacillus subtilis 168, DBTBS 4.1

Antiterminator protein

Regulator gene: sn-glycerol-3-phosphate responding transcription antiterminator
Factor type: Glycerol-3-phosphate responsive antiterminator
Positions: relative to the transcription start

Activated targets (5):
- glpD, sn-glycerol-3-phosphate oxidase (FAD-dependent): SigA promoter, site GGTCCTGAGATGAGGAGAGACC at +15:+36, Lindgren V & Rutberg L (1974): DB, enzyme activity; Lindgren V & Rutberg L (1976): DB, glycerol-3-phosphate uptake; Holmberg C & Rutberg B (1991): RG DP DB; Holmberg C & Rutberg B (1992): NB RO 3'-PE; Glatz E, et al. (1996): DB, promoter mutations, phenotype, enzyme activity; Glatz E, et al. (1998): GS
Operon glpFK
  - glpF, glycerol permease: SigA promoter, site TGTGATGGAGAACTCGGAGACCA at +13:+35, Beijer L, et al. (1993): DB NB
  - glpK, glycerol kinase (sn-glycerol-3-phosphate generating)
Operon glpTQ
  - glpT, sn-glycerol-3-phosphate permease: SigA promoter, site TTGGATGGAGATGAGGAGAGCCA at +27:+49, Nilsson RP, et al. (1994): HM
  - glpQ, glycerophosphodiester phosphodiesterase (exolytic cleavage of individual teichoic acid monomer units)
